Pathway figure: Calcium Influx Triggers Pyroptosis via the NLRP3 Inflammasome
Paper: Intracellular Calcium Dysregulation: The Hidden Culprit in the Diabetes–Gout Nexus. Hongbin Shi, et al. Biomedicines. 2025 Nov;13(11). PMC12650630, F4
Text mining of the figure suggests these Homo sapiens genes: NLRP3, TXNIP, GSDMD

Caption: Calcium Influx Triggers Pyroptosis via the NLRP3 Inflammasome. Danger signals (PAMPs/DAMPs) prime the NF-κB pathway to express NLRP3 and pro-cytokines. Calcium overload serves as a key signal for NLRP3 inflammasome assembly. Inflammasome activation cleaves GSDMD, forming pores in the membrane and executing pyroptosis
